Receptor: CD320
Organism: Homo sapiens
Protein name: CD320 antigen

Ligands in cell-cell communication lists:
1. TCN1 (Transcobalamin-1): listed by LIANA consensus, NicheNet v2, connectomeDB2020; secreted ligand; PMID 27411955
2. JAML (Junctional adhesion molecule-like): listed by ICELLNET v2, NicheNet v2; most lists have ligand and receptor the other way round; PMID 35922511
3. LRPAP1 (Alpha-2-macroglobulin receptor-associated protein): listed by Cellinker (via LIANA), NicheNet v2
4. SIGLEC7 (Sialic acid-binding Ig-like lectin 7): listed by Cellinker (via LIANA), NicheNet v2
5. ROR2 (Tyrosine-protein kinase transmembrane receptor ROR2): listed by Cellinker (via LIANA)
6. TCN2 (Transcobalamin-2): listed by ConnectomeDB2025; PMID 27411955